Organism: Sanguibacter keddieii (strain ATCC 51767 / DSM 10542 / NCFB 3025 / ST-74)

Member: Phosphoenolpyruvate guanylyltransferase, gene fbiD (Sked_24100), UniProt D1BJD0, EC 2.7.7.105
  phosphoenolpyruvate + GTP + H(+) = enolpyruvoyl-2-diphospho-5'-guanosine + diphosphate [RHEA:30519]
  Function: Guanylyltransferase that catalyzes the activation of phosphoenolpyruvate (PEP) as enolpyruvoyl-2-diphospho-5'-guanosine, via the condensation of PEP with GTP. It is involved in the biosynthesis of coenzyme F420, a hydride carrier cofactor.
  Evidence for the pathway: by sequence model

Pathway: coenzyme F420 biosynthesis (cofactor biosynthesis) in Sanguibacter keddieii (strain ATCC 51767 / DSM 10542 / NCFB 3025 / ST-74).
